Mercury
Corbicula fluminea, Comparative Toxicogenomics Database, MeSH D008628

Mercury results in increased expression of protein:
- ABCB1 (PMID 15084411)
